Pathway figure: Plasma fingerprint of free fatty acids and their correlations with the traditional cardiac biomarkers in patients with type 2 diabetes complicated by coronary heart disease
Paper: Plasma fingerprint of free fatty acids and their correlations with the traditional cardiac biomarkers in patients with type 2 diabetes complicated by coronary heart disease. Ting Hu, et al. Front Cardiovasc Med. 2022;9:903412. PMC9355375, F1

Caption: Biosynthetic pathway of unsaturated FFAs.
